superpathway of glucose and xylose degradation

Organisms with evidence: Bacillus coagulans
Source: MetaCyc
The source copy stores no step order; order and directions below are inferred from shared metabolites.

Identifier: PWY-6901
Pathway class: Sugar Degradation
Sub-pathways: pentose phosphate pathway; D-xylose degradation I
Expected taxonomic range: Bacteria
Key reactions: transaldolase; transaldolase
References: PMID 7462149, 15987839, 11800488, 9246788, 1660563, 16209550, 15269531, 16672461, 10514249

Summary:
Background

There is renewed interest in lignocellulosic biomass as a renewable feedstock for the production of ethanol and other chemicals as result of increasing fuel costs and limited resources for fossil fuels [PMID 16672461]. Ethanol production from lignocellulose is not a straightforward process. Cellulose and hemicellulose form a complex with lignin and need to be liberated first by delignification. Cellulose and hemicellulose then need to be depolymerized to release free sugars such as glucose and xylose. These mixed hexose and pentose sugars then require fermentation to produce ethanol [PMID 9246788].

With the release of cellulose and hemicellulose from delignification, low acid concentrations will hydrolyze hemicellulose into monomeric sugars, while fungal cellulases are required to hydrolyze cellulose to glucose in a process called saccharification [PMID 16209550]. Fermentation of glucose to ethanol is also carried out by fungal cellulases which function optimally at 50°C and pH 5.0 [PMID 10514249]. The component pentose sugar of hemicellulose, xylose is not easily converted to ethanol by any organism but can be converted to lactate by lactic acid bacteria using the heterolactic fermentation pathway [PMID 1660563]. Lactate can be used as a source of lactic acid polymers to create biodegradeable plastics [PMID 15269531]. The conversion of xylose to lactate by lactic acid bacteria has limitations industrially as two of the five carbons in the pentose are converted to acetate [PMID 11800488].

About this Pathway

Bacillus coagulans is a newly identified Gram-positive thermophilic bacterial strain that can grow and ferment at pH 5.0 and temperatures of 60°C, conditions optimal for the hydrolysis of cellulose by fungal cellulases [PMID 15269531]. This strain can convert both glucose and xylose to lactate [PMID 16672461]. The conversion of xylose to lactate in Bacillus coagulans utilizes the pentose phosphate pathway (non-oxidative branch), unlike in other lactic acid bacteria which utilize the heterolactic fermentation pathway [PMID 1660563].

It should be noted that while Bacillus coagulans is thermophilic, and fungal cellulases function optimally at 50°C, one of the enzymes in this pathway glyceraldehyde-3-phosphate dehydrogenase is thermolabile, and is rendered non-functional at 55°C [PMID 7462149].

Steps:
1. D-glucopyranose 6-phosphate + NADP+ => 6-phospho D-glucono-1,5-lactone + NADPH + H+ (EC 1.1.1.49; GLU6PDEHYDROG-RXN)
   enzyme: glucose-6-phosphate dehydrogenase [Methylobacillus flagellatus], encoded by zwf (Q9L9P7); inhibited by ATP, D-ribulose 5-phosphate
   enzyme: glucose-6-phosphate dehydrogenase [Saccharomyces cerevisiae], encoded by ZWF1 (YNL241C)
   enzyme: NADP+-dependent glucose-6-phosphate dehydrogenase [Escherichia coli], encoded by zwf (b1852); inhibited by NADPH (competitive); located in cytosol
   enzyme: glucose-6-phosphate 1-dehydrogenase [Leuconostoc mesenteroides], encoded by zwf (P11411); inhibited by pyridoxal 5'-phosphate (competitive), 1-fluoro-2,4-dinitrobenzene
   enzyme: glucose-6-phosphate 1-dehydrogenase [Homo sapiens], encoded by G6PD (P11413)
2. 6-phospho D-glucono-1,5-lactone + H2O => H+ + D-gluconate 6-phosphate (EC 3.1.1.31; 6PGLUCONOLACT-RXN)
   enzyme: 6-phosphogluconolactonase [Homo sapiens], encoded by H6PD (O95479); located in endoplasmic reticulum
   enzyme: 6-phosphogluconolactonase, gene not recorded
   enzyme: 6-phosphogluconolactonase [Homo sapiens], encoded by PGLS (O95336)
   enzyme: 6-phosphogluconolactonase [Escherichia coli], encoded by pgl (b0767); located in cytosol
   enzyme: 6-phosphogluconolactonase [Arabidopsis thaliana], encoded by AT5G24400; located in peroxisome, chloroplast
3. D-gluconate 6-phosphate + NADP+ => D-ribulose 5-phosphate + CO2 + NADPH (EC 1.1.1.44; RXN-9952)
   enzyme: 6-phosphogluconate dehydrogenase [Homo sapiens], encoded by PGD (P52209)
   enzyme: 6-phosphogluconate dehydrogenase, decarboxylating [Escherichia coli], encoded by gnd (b2029); inhibited by ATP (competitive), β-D-fructose 1,6-bisphosphate, D-ribulose 5-phosphate, NADPH (competitive); located in cytosol
   enzyme: 6-phosphogluconate dehydrogenase (decarboxylating) [Bacillus subtilis], encoded by gndA (BSU23860)
4. D-ribulose 5-phosphate <=> D-xylulose 5-phosphate (EC 5.1.3.1; RIBULP3EPIM-RXN)
   enzyme: ribulose-phosphate 3-epimerase [Mycoplasma pneumoniae], encoded by rpe (MPN_251)
   enzyme: ribulose phosphate 3-epimerase, gene not recorded
   enzyme: pentose-5-phosphate 3-epimerase, gene not recorded
   enzyme: ribulose-phosphate 3-epimerase [Escherichia coli], encoded by rpe (b3386); cofactors: Fe2+; located in cytosol
   enzyme: pentose-5-phosphate 3-epimerase [Synechocystis sp. PCC 6803], encoded by rpe
   enzyme: pentose-5-phosphate 3-epimerase [Escherichia coli], encoded by rpe
5. D-xylulose + ATP => H+ + D-xylulose 5-phosphate + ADP (EC 2.7.1.17; XYLULOKIN-RXN)
   enzyme: xyulokinase, gene not recorded
   enzyme: xylulokinase [Escherichia coli], encoded by xylB (b3564); cofactors: Mg2+; inhibited by adenylyl-imidodiphosphate (competitive), 5-fluoro-xylulose (competitive); located in cytosol
   enzyme: xylulose kinase, gene not recorded
   enzyme: D-xyulokinase, gene not recorded
   enzyme: D-xylulokinase, gene not recorded
   enzyme: D-xylulokinase [Bos taurus], encoded by XYLB (Q3SYZ6); inhibited by cyclic-AMP (competitive), AMP (competitive), ADP (competitive)
   enzyme: D-xylulose kinase [Aspergillus niger], encoded by xkiA (Q8X167); inhibited by AMP, ADP
   enzyme: D-xyulokinase [Enterobacter aerogenes], encoded by dalK
   enzyme: D-xyulokinase [Escherichia coli], encoded by atlB
   enzyme: D-xyulokinase [Pseudomonas fluorescens], encoded by mtlY
6. D-erythrose 4-phosphate + D-xylulose 5-phosphate <=> β-D-fructofuranose 6-phosphate + D-glyceraldehyde 3-phosphate (EC 2.2.1.1; 2TRANSKETO-RXN)
   enzyme: D-fructose 6-phosphate:D-glyceraldehyde-3-phosphate glycolaldehydetransferase, gene not recorded (protein transketolase)
   enzyme: transketolase [Escherichia coli], encoded by tktA (b2935); cofactors: thiamine diphosphate, Mn2+; inhibited by superoxide (irreversible); located in cytosol
   enzyme: transketolase [Mycoplasma pneumoniae], encoded by tktA (MPN_082); cofactors: thiamine diphosphate
   enzyme: transketolase [Escherichia coli], encoded by tktB (b2465); located in cytosol
   enzyme: D-fructose 6-phosphate:D-glyceraldehyde-3-phosphate glycolaldehydetransferase [Synechocystis sp. PCC 6803], encoded by tktA
   follows step 4
7. β-D-fructofuranose 6-phosphate + D-erythrose 4-phosphate <=> D-sedoheptulose 7-phosphate + D-glyceraldehyde 3-phosphate (EC 2.2.1.2; TRANSALDOL-RXN)
   enzyme: transaldolase [Escherichia coli], encoded by talB (b0008); inhibited by L-glyceraldehyde (competitive), aldehydo-D-arabinose 5-phosphate (competitive), tris, phosphate (competitive); located in cytosol
8. D-ribulose 5-phosphate <=> D-ribose 5-phosphate (EC 5.3.1.6; RIB5PISOM-RXN)
   enzyme: ribose-5-phosphate isomerase A [Escherichia coli], encoded by rpiA (b2914); inhibited by aldehydo-D-arabinose 5-phosphate, AMP; located in cytosol
   enzyme: ribose 5-phosphate isomerase, gene not recorded
   enzyme: ribose-5-phosphate isomerase [Escherichia coli], encoded by rpiB (b4090); inhibited by iodoacetate; located in cytosol
   enzyme: ribose 5-phosphate isomerase [Synechocystis sp. PCC 6803], encoded by rpiA
   follows step 3
9. D-ribose 5-phosphate + D-xylulose 5-phosphate <=> D-sedoheptulose 7-phosphate + D-glyceraldehyde 3-phosphate (EC 2.2.1.1; 1TRANSKETO-RXN)
   enzyme: sedoheptulose-7-phosphate:D-glyceraldehyde-3-phosphate glycoaldehyde transferase, gene not recorded (protein transketolase)
   enzyme: transketolase [Escherichia coli], encoded by tktB (b2465); located in cytosol
   enzyme: transketolase [Escherichia coli], encoded by tktA (b2935); cofactors: thiamine diphosphate, Mn2+, Mg2+; inhibited by aldehydo-D-arabinose 5-phosphate (competitive), 2'-methoxythiamine pyrophosphate; located in cytosol
   enzyme: sedoheptulose-7-phosphate:D-glyceraldehyde-3-phosphate glycoaldehyde transferase [Synechocystis sp. PCC 6803], encoded by tktA
   follows step 5, 4
10. D-glyceraldehyde 3-phosphate + phosphate + NAD+ <=> H+ + 3-phospho-D-glyceroyl phosphate + NADH (EC 1.2.1.12; GAPOXNPHOSPHN-RXN)
   enzyme: glyceraldehyde-3-phosphate dehydrogenase [Thermotoga maritima], encoded by gap (TM_0688); inhibited by L-glyceraldehyde 3-phosphate (allosteric), arsenate (allosteric), D-glyceraldehyde 3-phosphate (allosteric); located in cytosol
   enzyme: NAD-dependent glyceraldehyde-3-phosphate dehydrogenase [Pinus sylvestris], encoded by GapCp1 (O65876); located in chloroplast
   enzyme: glyceraldehyde-3-phosphate dehydrogenase [Mycoplasma pneumoniae], encoded by gapA (MPN_430); located in cytosol
   enzyme: glyceraldehyde 3-phosphate dehydrogenase [Arabidopsis thaliana], encoded by GapA-1 (At3g26650)
   enzyme: NAD+-dependent glyceraldehyde-3-phosphate dehydrogenase [Streptococcus mutans], encoded by gapC (Q8DVV3); inhibited by NADH (competitive), β-D-fructose 1,6-bisphosphate (competitive), cyclic-AMP (competitive), AMP (competitive), ADP (competitive), ATP (competitive), phosphoenolpyruvate (noncompetitive)
   enzyme: glyceraldehyde 3-phosphate dehydrogenase [Solanum tuberosum], encoded by GAPC (Q8LK04)
   enzyme: glyceraldehyde-3-phosphate dehydrogenase, gene not recorded (protein GAP)
   enzyme: glyceraldehyde-3-phosphate dehydrogenase [Lactobacillus delbrueckii], encoded by gap (O32755)
   enzyme: glyceraldehyde-3-phosphate dehydrogenase [Escherichia coli], encoded by gapA (b1779); activated by arsenate; inhibited by iodoacetate; located in cytosol
   enzyme: glyceraldehyde 3-phosphate dehydrogenase, gene not recorded (protein glyceraldehyde 3-phosphate dehydrogenase subunit); inhibited by Cu2+, Hg2+, p-chloromercuribenzoate, iodoacetamide
   enzyme: glyceraldehyde-3-phosphate dehydrogenase [Ogataea angusta], encoded by GPD (HPODL_04957)
   enzyme: glyceraldehyde-3-phosphate dehydrogenase [Homo sapiens], encoded by GAPDHS (HSD-35)
   enzyme: NAD-dependent glyceraldehyde-3-phosphate dehydrogenase, gene not recorded; inhibited by NADH (competitive), 2,3-diphospho-D-glycerate (competitive)
   enzyme: glyceraldehyde-3-phosphate dehydrogenase [Homo sapiens], encoded by GAPDH (CDABP0047); located in cytoplasm
   enzyme: glyceraldehyde-3-phosphate dehydrogenase [Bacillus coagulans], encoded by gap
   follows step 6, 7
11. 3-phospho-D-glyceroyl phosphate + ADP <=> 3-phospho-D-glycerate + ATP (EC 2.7.2.3; PHOSGLYPHOS-RXN)
   enzyme: phosphoglycerate kinase [Homo sapiens], encoded by PGK2 (P07205); located in cytosol
   enzyme: phosphoglycerate kinase [Escherichia coli], encoded by pgk (b2926); cofactors: Mg2+; located in cytosol
   enzyme: phosphoglycerate kinase [Candida boidinii], encoded by PGK (Q5KTR2)
   enzyme: phosphoglycerate kinase [Thermotoga maritima], encoded by pgk (TM_0689); located in cytosol
   enzyme: 3-phosphoglycerate kinase, gene not recorded (protein cytosolic 3-phosphoglycerate kinase); inhibited by ATP
   enzyme: phosphoglycerate kinase [Mycoplasma pneumoniae], encoded by pgk (MPN_429); located in cytosol
   enzyme: phosphoglycerate kinase [Homo sapiens], encoded by PGK1 (MIG10)
   enzyme: 3-phosphoglycerate kinase [Spinacia oleracea], encoded by PGK1 (P29409); inhibited by ATP; located in chloroplast
   enzyme: phosphoglycerate kinase [Lactobacillus delbrueckii], encoded by pgk (O32756)
   enzyme: phosphoglycerate kinase [Synechocystis sp. PCC 6803], encoded by pgk; located in cytosol
12. 3-phospho-D-glycerate <=> 2-phospho-D-glycerate (EC 5.4.2.12; 3PGAREARR-RXN)
   enzyme: 2,3-bisphosphoglycerate-independent phosphoglycerate mutase [Escherichia coli], encoded by gpmM (b3612); cofactors: Mn2+; located in cytosol
   enzyme: 2,3-bisphosphoglycerate-independent phosphoglycerate mutase [Mycoplasma pneumoniae], encoded by pgmI (MPN_628)
   enzyme: phosphoglycerate mutase [Methanothermobacter thermautotrophicus], encoded by apgM1 (MTH_1591), apgM2 (MTH_418)
   enzyme: 2,3-bisphosphoglycerate-independent phosphoglycerate mutase [Methanocaldococcus jannaschii], encoded by apgM1 (MJ1612); activated by Mg2+ (allosteric)
   enzyme: 2,3-bisphosphoglycerate-dependent phosphoglycerate mutase [Zea mays], encoded by PGAM-i (P30792); located in cytosol
   enzyme: phosphoglycerate mutase [Synechococcus elongatus], encoded by pgam1 (Q31R02)
   enzyme: 2,3-bisphosphoglycerate-independent phosphoglycerate mutase [Pyrococcus furiosus], encoded by pgm
13. 2-phospho-D-glycerate <=> phosphoenolpyruvate + H2O (EC 4.2.1.11; 2PGADEHYDRAT-RXN)
   enzyme: phosphoglycerate enolase [Homo sapiens], encoded by ENO2 (P09104), ENO3 (P13929), ENO1 (P06733); located in cytosol
   enzyme: enolase [Pyrococcus furiosus], encoded by eno (PF0215); cofactors: Mn2+, Mg2+; inhibited by citrate (competitive), D-threo-isocitrate
   enzyme: enolase [Saccharomyces cerevisiae], encoded by ENO2 (YHR174W)
   enzyme: enolase, gene not recorded (protein cytosolic enolase); activated by Mg2+; inhibited by diphosphate (competitive), Ni2+ (competitive), 2-phosphoglycolate (competitive), fluoride, Ca2+ (noncompetitive)
   enzyme: enolase, gene not recorded (protein Eno); cofactors: Mg2+; inhibited by phosphate (competitive), fluoride (competitive)
   enzyme: enolase [Hevea brasiliensis], encoded by ENO1 (Q9LEJ0)
   enzyme: enolase [Synechococcus elongatus], encoded by eno (Synpcc7942_0639)
   enzyme: enolase, gene not recorded
   enzyme: phosphopyruvate hydratase [Methanothermobacter thermautotrophicus], encoded by eno (MTH_43)
   enzyme: enolase [Escherichia coli], encoded by eno (b2779); cofactors: Mg2+; inhibited by fluoride; located in cytosol, extracellular space, cytoskeleton
   enzyme: enolase [Streptococcus mutans], encoded by eno (SMU_1247); activated by Mg2+ (allosteric); inhibited by fluoride (competitive), fluoride (noncompetitive), acidulated phosphate fluoride (competitive)
   enzyme: enolase [Mycoplasma pneumoniae], encoded by eno (MPN_606)
   enzyme: enolase [Lactobacillus plantarum], encoded by eno (Q5NJY7)
   enzyme: enolase [Arabidopsis thaliana], encoded by LOC2 (At2g36530); located in cytoplasm
   enzyme: enolase, gene not recorded (protein plastidic enolase); activated by Mg2+; inhibited by Ca2+ (competitive), 2-phosphoglycolate (competitive), diphosphate (competitive), fluoride, Ni2+ (competitive)
   enzyme: enolase [Thermotoga maritima], encoded by eno; located in cytosol
   enzyme: enolase [Methylobacterium extorquens], encoded by eno
14. H+ + phosphoenolpyruvate + ADP => pyruvate + ATP (EC 2.7.1.40; PEPDEPHOS-RXN)
   enzyme: pyruvate kinase, gene not recorded (protein pyruvate kinase α subunit + pyruvate kinase β subunit); cofactors: K+, Mg2+; activated by D-gluconate 6-phosphate (allosteric); inhibited by oxalate, 2-oxoglutarate, citrate
   enzyme: pyruvate kinase, gene not recorded (protein pyruvate kinase subunit); activated by Co2+ (allosteric), Mn2+ (allosteric), Mg2+ (allosteric), phosphoenolpyruvate (allosteric)
   enzyme: pyruvate kinase, gene not recorded (protein pyruvate kinase subunit); cofactors: K+, Mg2+; inhibited by β-D-fructose 1,6-bisphosphate, L-glutamate (allosteric), ATP (allosteric)
   enzyme: pyruvate kinase [Escherichia coli], encoded by pykF (b1676); cofactors: K+, Mg2+; activated by Ca2+, β-D-fructose 1,6-bisphosphate (allosteric), PTSH-MONOMER (allosteric); inhibited by ATP, Ca2+, GTP, succinyl-CoA; located in cytosol
   enzyme: pyruvate kinase [Synechococcus elongatus], encoded by pyk (Q31S39)
   enzyme: pyruvate kinase, gene not recorded (protein pyruvate kinase subunit); activated by Mg2+ (allosteric), Mn2+ (allosteric), β-D-fructose 1,6-bisphosphate (allosteric), ammonium (allosteric), K+ (allosteric); inhibited by phosphate (allosteric)
   enzyme: pyruvate kinase [Lactococcus lactis], encoded by pyk (LL1332); cofactors: Mg2+; activated by β-D-fructose 1,6-bisphosphate (allosteric)
   enzyme: pyruvate kinase [Homo sapiens], encoded by PKLR (P30613)
   enzyme: pyruvate kinase, gene not recorded; cofactors: K+, Mg2+; activated by L-aspartate (allosteric); inhibited by L-glutamate (allosteric), rutin, oxalate, quercetin
   enzyme: pyruvate kinase [Escherichia coli], encoded by pykA (b1854); cofactors: K+, Mg2+; activated by D-ribose 5-phosphate, AMP (allosteric), D-glucose 6-phosphate; inhibited by phosphate (noncompetitive); located in cytosol
   enzyme: pyruvate kinase [Thermotoga maritima], encoded by pyk (TM_0208)
   enzyme: pyruvate kinase, gene not recorded (protein pyruvate kinase subunit); cofactors: K+, Mg2+; activated by L-aspartate, CMP (allosteric), GMP, AMP, phosphate, L-tryptophan, GDP, 3-phospho-D-glycerate, UDP (allosteric); inhibited by oxalate (competitive), ATP (competitive), fumarate, ATP (noncompetitive), oxalate (noncompetitive), Ni2+, Ca2+, citrate
   enzyme: pyruvate kinase [Homo sapiens], encoded by PKM2 (P14618); located in cytosol
   enzyme: pyruvate kinase, gene not recorded
   enzyme: pyruvate kinase, gene not recorded; cofactors: Mn2+, Mg2+; activated by glucose-1,6-bisphosphate, β-D-fructose 1,6-bisphosphate, cyclic-AMP; inhibited by ADP, ATP, L-alanine (allosteric), Ca2+
   enzyme: pyruvate kinase [Thermoproteus tenax], encoded by pyk
   enzyme: pyruvate kinase [Pyrococcus furiosus], encoded by PF1188
   enzyme: pyruvate kinase [Streptococcus sanguinis], encoded by pykF
15. (R)-lactate + NAD+ <=> pyruvate + NADH + H+ (EC 1.1.1.28; DLACTDEHYDROGNAD-RXN)
   enzyme: D-lactate dehydrogenase [Chlamydomonas reinhardtii], encoded by LDH1 (B0LUZ5)
   enzyme: D-lactate dehydrogenase, gene not recorded (protein D-lactate dehydrogenase subunit); inhibited by arsenate, Mg2+, hydroxylamine, ATP, 2,4-dinitrophenol, EDTA, azide
   enzyme: D-lactate dehydrogenase [Leuconostoc mesenteroides], encoded by D-ldh (P51011)
   enzyme: D-lactate dehydrogenase [Lactobacillus plantarum], encoded by ldhD (lp_2057); cofactors: NAD+
   enzyme: D-lactate dehydrogenase [Escherichia coli], encoded by ldhA (b1380); activated by 2-oxobutanoate, pyruvate (allosteric); inhibited by ATP, oxamate (mixed); located in cytosol
   enzyme: D-lactate dehydrogenase [Enterococcus faecium], encoded by vanH (Q7B609)
16. pyruvate + NADH + H+ <=> (S)-lactate + NAD+ (EC 1.1.1.27; L-LACTATE-DEHYDROGENASE-RXN)
   enzyme: L-lactate dehydrogenase [Bifidobacterium longum], encoded by ldh2 (BLLJ_1290); activated by β-D-fructose 1,6-bisphosphate (allosteric)
   enzyme: lactate dehydrogenase [Rattus norvegicus], encoded by Ldha (P04642)
   enzyme: L-lactate dehydrogenase, gene not recorded; activated by glycerol 2-phosphate, 3-phospho-D-glycerate; inhibited by ADP, UTP, NAD+, GTP, oxalate, ATP, phosphoenolpyruvate
   enzyme: L-lactate dehydrogenase [Mycoplasma pneumoniae], encoded by ldh (MPN_674)
   enzyme: L-lactate dehydrogenase [Streptococcus mutans], encoded by ldh (SMU_1115); activated by β-D-fructose 1,6-bisphosphate (allosteric); inhibited by oxamate (competitive)
   enzyme: L-lactate dehydrogenase [Lactobacillus casei], encoded by ldh (P00343); cofactors: NAD+; activated by β-D-fructose 1,6-bisphosphate (allosteric); inhibited by ADP, D-gluconate 6-phosphate, glycerone phosphate, ATP
   enzyme: L-lactate dehydrogenase, gene not recorded (protein Ldh); activated by β-D-fructose 1,6-bisphosphate; inhibited by Mn2+, Co2+, Zn2+, Cd2+
   enzyme: L-lactate dehydrogenase [Thermotoga maritima], encoded by ldh
   follows step 14
17. α-D-xylopyranose <=> α-D-xylulofuranose (EC 5.3.1.5; XYLISOM-RXN)
   enzyme: xylose isomerase [Escherichia coli], encoded by xylA (b3565); cofactors: Mg2+, Mn2+; activated by Co2+; located in cytosol
   enzyme: xylose isomerase [Heyndrickxia coagulans 36D1], encoded by xylA (G2TH70)

Genes (62): zwf, ZWF1, G6PD, H6PD, PGLS, pgl, AT5G24400, PGD, gnd, gndA, rpe, xylB, XYLB, xkiA, dalK, atlB, mtlY, tktA, tktB, talB, rpiA, rpiB, gap, GapCp1, gapA, GapA-1, gapC, GAPC, GPD, GAPDHS, GAPDH, PGK2, pgk, PGK, PGK1, gpmM, pgmI, apgM1, PGAM-i, apgM2, pgam1, pgm, ENO2, eno, ENO1, ENO3, LOC2, pykF, pyk, PKLR, pykA, PKM2, PF1188, LDH1, D-ldh, ldhD, ldhA, vanH, ldh2, Ldha, ldh, xylA
